Regulated operon: usd-spoIIID-mbl-flhOP
Species: Bacillus subtilis 168
Database: DBTBS 4.1

Genes
Genes Synonyms Direction Genome position Function COG ID
usd
- 3748717..3748827

 
spoIIID
- 3748421..3748702

 
mbl
- 3747254..3748255 COG1077D
flhO yvyA - 3746279..3747091 COG4786N
flhP yvyB - 3745436..3746245 COG4786N

Operon evidence: transcriptional fusions; Northern blotting (1.34 kb usd-spoIIID transcript; 2.8 kb mbl-flhOP transcript)
Reference: Halberg R & Kroos L (1992), Decatur A, et al. (1997), Abhayawardhane Y & Stewart GC (1995), Stevens CM & Errington J (1990), Serizawa M, et al. (2004)
Comments: The usd-spoIIID transcript extends 830 basepairs beyond the spoIIID coding region, which is too short to cover mbl completely. A mbl-specific vegetative promoter may exist inside the spoIIID coding region, leading to the 2.8 kb mbl-flhOP transcript as well as a 1.0 kb monocistronic mbl transcript due to the readthrough terminator downstream of mbl. The Northern blotting results suggest the existence of an internal promoter in front of flhO, leading to a 1.8 kb flhOP transcript.

Promoters

Binding factor Regulation Location Absolute position Binding seq.(cis-element) Experimental evidence
SigE Promoter -38:+5 3748858..3748900 TTTAGCATATTCCCAAAAGAATGCTAATACACTGTTACAAACC Kunkel B, et al. (1989): RG DB
Tatti KM, et al. (1991): PE SDM RG DB OV
Decatur A, et al. (1997): RG

Terminator

Terminator sequence Absolute position Position from stop codon Free energy [kcal/mol] Downstream of
AAAAATTTGTAAAGAACTTATTGTGCTTCCAACTTTTTTTCTATATTT
      >>>>>>>>>>>     <<<<<<<<<<
3748346..3748371
50..75
-3.5
spoIIID
ACAAACCTCATTCTGAAAAAGAATGAGGTTTTTTTATGAAAAA
     >>>>>>>>>     <<<<<<<<<
3747222..3747244
10..32
-15.1
mbl
AAAATGGGCGTTTTTCAATCAGCCGCGCATGATAAAAAAAGCGGCTTTTTCGAAATCGTCCTTTTTTTTGTAGTAT
     >>>>>>>>>>>>>>>>>>>>>              <<<<<<<<<<<<<<<<<<<<<
3745371..3745426
10..65
-23.7
flhP
